Enzyme: bspRIM
Organism: Lysinibacillus sphaericus
Source: iPTMnet
Note: the organism is that of the substrates

Substrates (methylation sites) (1):
- bspRIM: C181 (UniProt); PMID 8065896
